Macrophages non-canonical functions in kidney
The multifaceted role of macrophages in kidney physiology and diseases. Yiqi Ma, et al. Front Immunol. 2025;16(NA). PMC12490994, F2

Macrophages non-canonical functions in kidney. The non-canonical functions of macrophages in the kidney also encompass crosstalk with stromal cells, iron metabolism, and neuroimmune interactions. Kidney macrophages promote fibrosis by secreting PDGF, FTVs, and vitronectin to activate fibroblasts; additionally, they can release exosomes that act on pericytes via the NF-κB p65 and CXCL12/DPP4 pathways to enhance inflammation. Therapeutic strategies such as iron supplementation in macrophages or inhibition of macrophage ferroptosis through the STAT1/PCBP1 axis have both been shown to attenuate renal fibrosis. Moreover, macrophages can modulate the vagus nerve through the CAP or influence sympathetic innervation via β2-AR signaling, thereby either alleviating acute kidney injury (AKI) or exacerbating renal fibrosis. PDGF, platelet-derived growth factor; FTVs, filopodial tip vesicles; NF-κB p65, Nuclear Factor kappa-light-chain-enhancer of activated B cells; CXCL12, the CXC motif chemokine ligand 12; DPP4, dipeptidyl peptidase 4; CAP, cholinergic anti-inflammatory pathway; β2-AR, β2-adrenergic receptor; IRI, ischemia–reperfusion injury; AKI, induced acute kidney injury; UUO, Unilateral Ureteral Obstruction

Possible Homo sapiens genes, matched automatically to the figure's text: VTN, CXCL12, DPP4, STAT1, PCBP1
